RHEA:68852: (2E,6E)-farnesyl diphosphate + H2O = (1S,6S,7R)-sesquipiperitol + diphosphate

Left side:
- (2E,6E)-farnesyl diphosphate [2-trans,6-trans-farnesyl diphosphate(3−)]: CHEBI:175763; formula C15H25O7P2, charge -3; SMILES CC(C)=CCC/C(C)=C/CC/C(C)=C/COP(=O)([O-])OP(=O)([O-])[O-]
- H2O [water]: CHEBI:15377; formula H2O, charge 0; SMILES O
Right side:
- (1S,6S,7R)-sesquipiperitol: CHEBI:173121; formula C15H26O, charge 0; SMILES CC(C)=CCC[C@@H](C)[C@@H]1CCC(C)=C[C@H]1O
- diphosphate [diphosphate(3−)]: CHEBI:33019; formula HO7P2, charge -3; SMILES O=P([O-])([O-])OP(=O)([O-])O
Reaction SMILES (left to right): CC(C)=CCC/C(C)=C/CC/C(C)=C/COP(=O)([O-])OP(=O)([O-])[O-].[H]O[H]>>[H][C@@]1([C@H](C)CCC=C(C)C)CCC(C)=C[C@H]1O.O=P([O-])([O-])OP(=O)([O-])O
Status: approved, chemically balanced.

Enzymes curated in Swiss-Prot (1 proteins, 1 organisms):
- Murgantia histrionica (Harlequin bug): TPS, Sesquiterpene alcohol synthase (A0A343W969; experimental; PMID:30139915)

Literature: PMID:30139915
